bifunctional folylpolyglutamate synthetase / dihydrofolate synthetase (Bifunctional protein folC, folC, UniProt P08192)

Organism: Escherichia coli K-12
Cofactors: Potassium, Magnesium
EC: 6.3.2.17; 6.3.2.12

Function:
Involved in tetrahydrofolylpolyglutamate synthase activity. Conversion of folates to polyglutamate derivatives.

Reactions catalysed:
7,8-Dihydropteroic acid + Adenosine triphosphate + L-Glutamic acid => Adenosine diphosphate + Phosphate + Hydrogen Ion + 7,8-dihydrofolate monoglutamate

Reactions it takes part in:
bifunctional folylpolyglutamate synthase/ dihydrofolate synthase => bifunctional folylpolyglutamate synthetase / dihydrofolate synthetase